Organism: Paraburkholderia phymatum (strain DSM 17167 / CIP 108236 / LMG 21445 / STM815) (Burkholderia phymatum)

Member: D-alanine--D-alanine ligase, gene ddl (Bphy_2671), UniProt B2JHF8, EC 6.3.2.4
  2 D-alanine + ATP = D-alanyl-D-alanine + ADP + phosphate + H(+) [RHEA:11224]
  Cofactors: Mg(2+), Mn(2+)
  Location: Cytoplasm
  Evidence for the pathway: by sequence model
Member: Phospho-N-acetylmuramoyl-pentapeptide-transferase, gene mraY (Bphy_2676), UniProt B2JHG3, EC 2.7.8.13
  UDP-N-acetyl-alpha-D-muramoyl-L-alanyl-gamma-D-glutamyl-meso-2,6-diaminopimeloyl-D-alanyl-D-alanine + di-trans,octa-cis-undecaprenyl phosphate = di-trans,octa-cis-undecaprenyl diphospho-N-acetyl-alpha-D-muramoyl-L-alanyl-D-glutamyl-meso-2,6-diaminopimeloyl-D-alanyl-D-alanine + UMP [RHEA:28386]
  Cofactors: Mg(2+)
  Location: Cell inner membrane; Multi-pass membrane protein
  Function: Catalyzes the initial step of the lipid cycle reactions in the biosynthesis of the cell wall peptidoglycan: transfers peptidoglycan precursor phospho-MurNAc-pentapeptide from UDP-MurNAc-pentapeptide onto the lipid carrier undecaprenyl phosphate, yielding undecaprenyl-pyrophosphoryl-MurNAc-pentapeptide, known as lipid I.
  Evidence for the pathway: by sequence model
Member: Biosynthetic peptidoglycan transglycosylase, gene mtgA (Bphy_2621), UniProt B2JH09, EC 2.4.99.28
  [GlcNAc-(1->4)-Mur2Ac(oyl-L-Ala-gamma-D-Glu-L-Lys-D-Ala-D-Ala)](n)-di-trans,octa-cis-undecaprenyl diphosphate + beta-D-GlcNAc-(1->4)-Mur2Ac(oyl-L-Ala-gamma-D-Glu-L-Lys-D-Ala-D-Ala)-di-trans,octa-cis-undecaprenyl diphosphate = [GlcNAc-(1->4)-Mur2Ac(oyl-L-Ala-gamma-D-Glu-L-Lys-D-Ala-D-Ala)](n+1)-di-trans,octa-cis-undecaprenyl diphosphate + di-trans,octa-cis-undecaprenyl diphosphate + H(+) [RHEA:23708]
  Location: Cell inner membrane; Single-pass membrane protein
  Function: Peptidoglycan polymerase that catalyzes glycan chain elongation from lipid-linked precursors.
  Evidence for the pathway: by sequence model
Member: UDP-N-acetylglucosamine 1-carboxyvinyltransferase, gene murA (Bphy_2761), UniProt B2JHY7, EC 2.5.1.7
  phosphoenolpyruvate + UDP-N-acetyl-alpha-D-glucosamine = UDP-N-acetyl-3-O-(1-carboxyvinyl)-alpha-D-glucosamine + phosphate [RHEA:18681]
  Location: Cytoplasm
  Function: Cell wall formation. Adds enolpyruvyl to UDP-N-acetylglucosamine.
  Evidence for the pathway: by sequence model
Member: UDP-N-acetylenolpyruvoylglucosamine reductase, gene murB (Bphy_0528), UniProt B2JDU4, EC 1.3.1.98
  UDP-N-acetyl-alpha-D-muramate + NADP(+) = UDP-N-acetyl-3-O-(1-carboxyvinyl)-alpha-D-glucosamine + NADPH + H(+) [RHEA:12248]
  Cofactors: FAD
  Location: Cytoplasm
  Evidence for the pathway: by sequence model
Member: UDP-N-acetylmuramate--L-alanine ligase, gene murC (Bphy_2672), UniProt B2JHF9, EC 6.3.2.8
  UDP-N-acetyl-alpha-D-muramate + L-alanine + ATP = UDP-N-acetyl-alpha-D-muramoyl-L-alanine + ADP + phosphate + H(+) [RHEA:23372]
  Location: Cytoplasm
  Function: Cell wall formation.
  Evidence for the pathway: by sequence model
Member: UDP-N-acetylmuramoylalanine--D-glutamate ligase, gene murD (Bphy_2675), UniProt B2JHG2, EC 6.3.2.9
  UDP-N-acetyl-alpha-D-muramoyl-L-alanine + D-glutamate + ATP = UDP-N-acetyl-alpha-D-muramoyl-L-alanyl-D-glutamate + ADP + phosphate + H(+) [RHEA:16429]
  Location: Cytoplasm
  Evidence for the pathway: by sequence model
Member: UDP-N-acetylglucosamine--N-acetylmuramyl-(pentapeptide) pyrophosphoryl-undecaprenol N-acetylglucosamine transferase, gene murG (Bphy_2673), UniProt B2JHG0, EC 2.4.1.227
  di-trans,octa-cis-undecaprenyl diphospho-N-acetyl-alpha-D-muramoyl-L-alanyl-D-glutamyl-meso-2,6-diaminopimeloyl-D-alanyl-D-alanine + UDP-N-acetyl-alpha-D-glucosamine = di-trans,octa-cis-undecaprenyl diphospho-[N-acetyl-alpha-D-glucosaminyl-(1->4)]-N-acetyl-alpha-D-muramoyl-L-alanyl-D-glutamyl-meso-2,6-diaminopimeloyl-D-alanyl-D-alanine + UDP + H(+) [RHEA:31227]
  Location: Cell inner membrane; Peripheral membrane protein; Cytoplasmic side
  Function: Cell wall formation. Catalyzes the transfer of a GlcNAc subunit on undecaprenyl-pyrophosphoryl-MurNAc-pentapeptide (lipid intermediate I) to form undecaprenyl-pyrophosphoryl-MurNAc-(pentapeptide)GlcNAc (lipid intermediate II).
  Evidence for the pathway: by sequence model

Pathway: peptidoglycan biosynthesis (cell wall biogenesis) in Paraburkholderia phymatum (strain DSM 17167 / CIP 108236 / LMG 21445 / STM815) (Burkholderia phymatum).
